LPS core biosynthesis in Xanthomonas campestris pv. campestris (strain ATCC 33913 / DSM 3586 / NCPPB 528 / LMG 568 / P 25)

Class: Bacterial outer membrane biogenesis

Member: 3-deoxy-D-manno-octulosonic acid kinase, gene kdkA (XCC0993), UniProt Q8PBX3, EC 2.7.1.166
  an alpha-Kdo-(2->6)-lipid IVA + ATP = a 4-O-phospho-alpha-Kdo-(2->6)-lipid IVA + ADP + H(+) [RHEA:74271]
  Location: Cell inner membrane; Peripheral membrane protein; Cytoplasmic side
  Evidence for the pathway: by sequence model
